# oligosaccharyl transferase complex
Organism: Saccharomyces cerevisiae S288C
Source: CYC2008 curated catalogue

Subunits:
- OST1
- OST2
- OST3
- OST4
- OST5
- OST6
- STT3
- SWP1
- WBP1

Method: Affinity Capture-MS
References: PMID 9435788